Relations of Homo sapiens 6-hydro-beta-NADP(4-) in HumanCyc, through Pathway Commons
These relations were computed from reaction records, so a cited paper may support only one of the underlying steps.

6-hydro-beta-NADP(4-) is used to produce hydrogen peroxide.